Organism: Escherichia coli (strain K12 / MC4100 / BW2952)

Sub-pathway: protein N(6)-(lipoyl)lysine from lipoate
Step 1 of 2: Lipoate-protein ligase A, gene lplA (BWG_4078), UniProt C4ZT68, EC 6.3.1.20
  L-lysyl-[lipoyl-carrier protein] + (R)-lipoate + ATP = N(6)-[(R)-lipoyl]-L-lysyl-[lipoyl-carrier protein] + AMP + diphosphate + H(+) [RHEA:49288]
  Location: Cytoplasm
  Function: Catalyzes both the ATP-dependent activation of exogenously supplied lipoate to lipoyl-AMP and the transfer of the activated lipoyl onto the lipoyl domains of lipoate-dependent enzymes.
  Evidence for the pathway: by sequence model
Step 2 of 2: Lipoate-protein ligase A, gene lplA (BWG_4078), UniProt C4ZT68, EC 6.3.1.20
  L-lysyl-[lipoyl-carrier protein] + (R)-lipoate + ATP = N(6)-[(R)-lipoyl]-L-lysyl-[lipoyl-carrier protein] + AMP + diphosphate + H(+) [RHEA:49288]
  Location: Cytoplasm
  Evidence for the pathway: by sequence model

Pathway: protein lipoylation via exogenous pathway (protein modification) in Escherichia coli (strain K12 / MC4100 / BW2952).
